Organism: Homo sapiens
Source: PhosphoSitePlus regulatory sites

Modified sites with a known effect (1):
- T192 phosphorylation: PPREKKYtATKVVYS | function: intracellular localization; activity, inhibited | process: cell adhesion, altered | note: cell adhesion = tight junctions | PMID 15905176

Protein: CLDN3 (claudin 3)
Protein type: Cytoskeletal; Membrane protein, integral; Membrane protein, multi-pass
UniProt: O15551
